CcpB regulon
Listeria innocua Clip11262, RegPrecise 3

Regulator family: LacI
Regulator locus tag: lin2880
Regulog: CcpB - Listeriaceae
Regulator type: Transcription factor
Regulation mode: repressor
Size: 2 genes in 1 operons
Method: comparative genomics reconstruction; positions are relative to the first gene's start codon

Regulated operons:
- lmo2738-ccpB. Site: GAAATTGTCCGGAATATTTT at -47 (score 6.6). Genes: lmo2738 (lin2881): Conserved hypothetical protein; ccpB (lin2880): Predicted transcriptional regulator CcpB, LacI family.
